Possible Homo sapiens genes, matched automatically to the figure's text: BRCA1, FAS, BRCA2

Caption: Schematic representation of the BRCA1 and 2 activities in breast cancer. BRCA1 and 2 tumor suppressor genes play a crucial role in maintaining genomic stability, DNA repair pathways, chromatin structure regulation, transcriptional regulation, cell cycle control and apoptosis pathway. ATM, ataxia‐telangiectasia mutation; BACH1, BRCA1‐associated helicase 1; BARD1, BRCA1 associated RING domain 1; BRAF35, BRCA2‐associated factor 35; Chk1, Checkpoint kinase; CtIP, C‐terminal binding protein interacting protein; FAS, fatty acid synthase; GADD45, growth arrest and DNA damage‐inducible protein; hBUBR1, human mitotic checkpoint serine/threonine‐protein kinase BUB1 beta; IP3R, inositol 1,4,5‐trisphosphate receptor; JNK, c‐Jun N‐terminal kinase; MEKK4, mitogen‐activated protein kinase kinase kinase 4; PIG3, p53‐inducible gene 3; RAP80, receptor‐associated protein 80; RAS, rat sarcoma virus; SIRT1, sirtuin 1; TNF‐α, tumor necrosis factor alpha; TRAIL, tumor‐necrosis‐factor‐related apoptosis‐inducing ligand; USP21, ubiquitin specific peptidase 21; XIAP, X‐linked inhibitor of apoptosis protein. Created in https://BioRender.com
Paper: Complex Interplay Between Obesity and BRCA1/2‐Associated Breast Cancer: An Overview. Cinzia Giordano, et al. Obes Rev. 2025 Jun 16;26(12). PMC12620108, F1
Pathway figure: BRCA1 and 2 activities in breast cancer
